Ether lipid metabolism; rn01100 Metabolic pathways in Acinetobacter baumannii ATCC 19606 = CIP 70.34 = JCM 6841
Subsystem of Curated model of A. baumannii ATCC 19606 (BioModels MODEL2406250008), a genome-scale metabolic model of Acinetobacter baumannii ATCC 19606 = CIP 70.34 = JCM 6841. It holds 2 reactions and 1 gene.

- H2O + O-1-Alk-1-enyl-2-acyl-sn-glycero-3-phosphoethanolamine ⇌ Carboxylate + 1-(1-Alkenyl)-sn-glycero-3-phosphoethanolamine in the cytoplasm. plasmenylethanolamine 2-acylhydrolase (EC 3.1.1.4), encoded by PROKKA_02383.
- H2O + 1-Radyl-2-acyl-sn-glycero-3-phosphocholine ⇌ Carboxylate + 1-Organyl-2-lyso-sn-glycero-3-phosphocholine in the cytoplasm. plasmanylcholine 2-acylhydrolase (EC 3.1.1.4), encoded by PROKKA_02383.